Adipocyte leptin promotes lymphocyte activation and TH17 differentiation
Adaptive immune cells shape obesity-associated type 2 diabetes mellitus and less prominent comorbidities. Sara SantaCruz-Calvo, et al. Nat Rev Endocrinol. ;18(1):23-42. PMC11005058, F2

In mouse effector T cells (left side, teal), leptin signalling promotes CD4+ T cell differentiation to TH17 by promoting STAT3-activated expression of the genes encoding the transcription factor RORγt (RORC in human) and the cytokine IL-17, which are both characteristic factors expressed by TH17. In effector B cells (right side, purple) leptin receptor stimulation by leptin activates JAK2–STAT3-dependent expression of cytokines from B cells, including IL-10, IFNγ and TNF. Leptin signalling in both B and T cells additionally activates the PI3K–Akt signalling pathway outlined in and shown again here, which ultimately favours glycolysis to increase effector cell expansion in response to BCR (in B cells) or TCR (in T cells) engagement. AKT, protein kinase B; BCR, B cell receptor; GLUT1, glucose transporter 1; IFNγ: interferon gamma; r; PI3K: phosphoinositide 3 -kinase;; PIP2: phosphatidyl-inositol-4,5-biphosphate; PIP3: phosphatidyl-inositol-4,5-triphosphate; TCR, T cell receptor; TH17, T helper 17 cells; TNF, tumor necrosis factor.

Automatic matches of the figure's words to Homo sapiens gene names (unchecked): LEPR, IFNG, STAT3, BCR
